p107*/E2F4/DP2* (DP2*:E2F4:p107*__pho)
Signalling relations curated in SPIKE. Organism: Homo sapiens.
Generated from Curie s677. Matched to complex s689 DP2*:E2F4:p107*

- Complex with members: RBL1, E2F4, TFDP2
- Upstream: cyclin D1*/CDK6/CDKN1B activates (+) p107*/E2F4/DP2*. PMID: 12006580 Generated from Curie catalysis re92_c_s724 and reaction (re92) [Calzone 2008, PMID 18319725]
- Upstream: cyclin D1*/CDK4/CDKN1B activates (+) p107*/E2F4/DP2*. PMID: 12006580 Generated from Curie catalysis re92_c_s725 and reaction (re92) [Calzone 2008, PMID 18319725]
- Upstream: cyclin D1*/CDK4/CDKN1A activates (+) p107*/E2F4/DP2*. PMID: 12006580 Generated from Curie catalysis re92_c_s781 and reaction (re92) [Calzone 2008, PMID 18319725]
- Upstream: cyclin D1*/CDK6/CDKN1A activates (+) p107*/E2F4/DP2*. PMID: 12006580 Generated from Curie catalysis re92_c_s776 and reaction (re92) [Calzone 2008, PMID 18319725]